Organism: Homo sapiens

Regulation collected from pathway and interaction resources:
1. Signalling regulators without a cited paper, each activates [this gene product]: MAX, MYC [Wang]
2. FOXP3 (Forkhead box protein P3) regulates transcription of [this gene product] [HTRIdb; PMID 20554955]
3. MYC (Myc proto-oncogene protein) induces transcription of [this gene product] [ExTRI, TRRUST, DoRothEA confidence D; PMID 17088530]
4. hsa-miR-136 targets the mRNA of [this gene product] [miRTarBase; PMID 22967897, 25266957]
5. hsa-miR-26a-5p targets the mRNA of [this gene product] [miRTarBase; PMID 20952513, 25434799]
6. hsa-miR-30a-5p targets the mRNA of [this gene product] [miRTarBase; PMID 23851509, 26884832]
7. hsa-miR-124-3p targets the mRNA of [this gene product] [miRTarBase; PMID 27571703]
8. hsa-miR-125a-3p targets the mRNA of [this gene product] [miRTarBase; PMID 31901156]
9. hsa-miR-1471 targets the mRNA of [this gene product] [miRTarBase; PMID 31949678]
10. hsa-miR-224* targets the mRNA of [this gene product] [miRTarBase; PMID 34893064]
11. hsa-miR-30d-3p targets the mRNA of [this gene product] [ncRDeathDB; PMID 23416459]
12. hsa-miR-30d-5p targets the mRNA of [this gene product] [ncRDeathDB; PMID 23416459]
13. hsa-miR-506-5p targets the mRNA of [this gene product] [miRTarBase; PMID 27602115]
14. hsa-miR-542-3p targets the mRNA of [this gene product] [miRTarBase; PMID 25432696]
15. hsa-miR-564 targets the mRNA of [this gene product] [miRTarBase; PMID 36081570]
16. hsa-miR-630 targets the mRNA of [this gene product] [miRTarBase; PMID 26595523]
17. Binding partners, no direction known: SND1 [HINT, IntAct; PMID 24981741, 25242325, 33961781, 34591612]

Intercellular roles and location: intracellular, tight junction, transmembrane, transmembrane predicted
NetPath pathways: Thymic stromal lymphopoietin (TSLP)

Target: MTDH
Identifier: Q86UE4
Protein name: Protein LYRIC